EC 3.1.4.4: phospholipase D (BRENDA) (part 13 of 23)

Function:
- both PLD isozymes associate with membrane receptors including G-protein coupled receptors, receptor tyrosine kinases or integrins, which all mediate signalling of PLD activation; Homo sapiens [Brandenburg 2014]
- change of the PLD structure upon phospholipid binding, conformational change of the gate-like structure formed by the two loops around Y126 and G381, residues, W187, Y191 and Y385 are responsible for head group specificity, structure overview; Streptomyces antibioticus [Damnjanovic 2013]
- stimulation of the serotonin 5-HT2A receptor and the angiotensin II receptor, AT1AR, two G-protein-coupled receptors, leads to their sequestration from endosomes to into a Rab11-positive juxtanuclear compartment in a PKC- and PLD-dependent manner, detailed overview. The PKC- and PLD-dependent sequestration of receptors results in co-sequestration of other plasma membrane proteins and receptors, e.g. of epidermal growth factor receptor and protease activated receptor-1; Homo sapiens [Idkowiak-Baldys 2009]
- the conserved glycine-glycine (GG) and glycine-serine (GS) motifs, especially the Ser residue, in the Streptoverticillium cinnamoneum enzyme are essential in affecting transphosphatidylation activity. The motifs are located seven residues downstream of the HKD motifs, in a close proximity to the catalytic histidines. The GG/GS motifs are suggested to maintain local conformation of the active site by positioning the catalytic His through the hydrogen bond network; Streptomyces cinnamoneus [Damnjanovic 2013]
- evolution (the enzyme belongs to the PLD superfamily, PLD superfamily members share a common core structure, and a common catalytic mechanism); Streptomyces antibioticus [Damnjanovic 2013]
- evolution (the enzyme belongs to the PLD superfamily, PLD superfamily members share a common core structure, and thereby, a common catalytic mechanism); Actinomadura sp., Streptomyces cinnamoneus, Streptomyces chromofuscus, Homo sapiens, Brassica oleracea, Saccharomyces cerevisiae [Damnjanovic 2013]
- malfunction (PLD inhibition disrupts the actin cytoskeleton in tobacco pollen tubes, with severe disorganization of actin, both in the apex and in the shank); Nicotiana tabacum [Pleskot 2010]
- malfunction (PLD2 is active in lymphoma cell metastasis, cells expressing active PLD2 form metastases in syngeneic mice); Homo sapiens [Knoepp 2008]
- malfunction (cells lacking PldB preferentially sort to the stalk in chimeric fruiting bodies with wild-type cells); Dictyostelium discoideum [Ray 2011]
- malfunction (disruption of phospholipase D causes a reduction in the organism's ability to thrive in serum, a deficiency in epithelial cell invasion, and diminished pathogenesis in a murine model of pneumonia); Acinetobacter baumannii [Jacobs 2010]
- malfunction (inhibition of Pld1 function, by siRNA-mediated downregulation or 1-butanol, does not strongly impair the dorsal-ventral guidance of primary/secondary motor axons); Danio rerio [Zeng 2009]
- malfunction (inhibition of RalA or PKC, activators of PLD, also inhibits endocytosis of EGFR); Homo sapiens [Donaldson 2009]
- malfunction (knockdown of OsPLD-1 affects H+-ATPase- and Na+/H+ antiporter-related gene expression and inhibits salt-induced increase of H+-ATPase activity); Oryza sativa [Shen 2011]
- malfunction (lipase-inactive PLD1 or inhibition of PLD1 by pharmacological inhibitors blocks PKD1 activation under oxidative stress); Homo sapiens [Cowell 2009]
- malfunction (phospholipase D isozymes are overexpressed in various human tumor tissues and involved in tumorigenesis. The increased expression of PLD and its enzymatic activity in the glioma stimulate the secretion and expression of matrix metalloproteinase 2, MMP-2 and induce the invasiveness of glioma cells, mechanism, overview); Homo sapiens [Park 2009]
- malfunction (phospholipase D, a phosphatidic acid-synthesizing enzyme, is linked to multiple aspects of normal brain function and to Alzheimer's disease, the most common neurodegenerative disorder, an imbalance in phospholipids is involved in development of Alzheimer's disease, overview); Homo sapiens [Oliveira 2010]
- malfunction (pretreatment of human neutrophils with PLD inhibitor resveratrol significantly blocks oxidative burst, leukocyte migration, degranulation, and inflammatory cytokine production involving inhibition of sphingosine kinase activity and ERK1/2 phosphorylation); Homo sapiens [Issuree 2009]
- malfunction (pretreatment of mouse neutrophils with PLD inhibitor resveratrol significantly blocks oxidative burst, leukocyte migration, degranulation, and inflammatory cytokine production involving inhibition of sphingosine kinase activity and ERK1/2 phosphorylation); Mus musculus [Issuree 2009]
- malfunction (suppression of PLDbeta1 enhances disease resistance against rice bacterial blight as well as rice blast); Oryza sativa [Yamaguchi 2009]
- metabolism (PldB mediates quorum sensing in the CMF pathway and regulates the dissociation of G protein Galpha2betagamma); Dictyostelium discoideum [Ray 2011]
- metabolism (high glucose increases insulin secretion through a PLD1-related pathway, high glucose induces the PLD1 binding of Arf6, which is involved in the glucose-induced insulin secretion pathway); Homo sapiens [Ma 2010]
- metabolism (identification of a signaling pathway for PLD in the lacrimal gland with Rho and ROCK1 activating PLD1, but not PLD2, in response to cholinergic agonists causing their association with one another. Formation of this signaling complex results in the downstream activation of MEK and ERK, but the activation is independent of the signaling molecules Ras, Raf, Pyk2, and cSrc, which usually activate ERK. Activation of ERK then attenuates cholinergic agonist-stimulated protein secretion. The muscarinic activation of PLD1 attenuates protein secretion by activating ERK); Rattus norvegicus [Hodges 2011]
- metabolism (phosphatidic acid is a source of diacylglycerol, the two versatile lipid second messengers are at the centre of a phospholipid signalling network and as such are involved in several cellular functions); Mus musculus, Homo sapiens [Hamdi 2008]
- metabolism (phospholipase D1 is regulated by ADP-ribosylation factors which are themselves regulators of vesicle trafficking); Drosophila melanogaster, Mammalia [Riebeling 2008]
- metabolism (the regulation of PLD activity by phosphoinositides, particularly by PtdIns(4,5)P2 provides a link with a number of proteins known to regulate cytoskeletal changes associated with adhesion and migration of cells, while this is also apparent when the additional PLD regulators, in particular the small GTPases, are considered); Mus musculus, Homo sapiens, Rattus norvegicus [Rudge 2009]
- metabolism (the sites of phospholipid hydrolysis by phospholiphosphatidic acids D, C, A, and the targets of phosphatidic acid identified in plants that are potentially involved in hyperosmotic stress responses, and regulation of PLD isozymes in hyperosmotic stresses, overview); Arabidopsis thaliana [Hong 2009a]
- metabolism (when rice suspension-cultured cells are treated with 100 mM NaCl, PLDalpha activity in cell extracts show a transient activation with a threefold increase at 1 h. The amount of OsPLDalpha protein decreases slightly in the cytosolic fractions, whereas it increases significantly in the tonoplast after NaCl treatment. Knockdown of OsPLD-1 prevents the NaCl-induced increase in the transcript level of OsVHA-A, encodes TP H+-ATPase, and OSA2, encodes PM H+-ATPase, as well as OsNHX1, encodes TP Na+/H+ antiporter); Oryza sativa [Shen 2011]
- physiological function (D type phospholipases are enzymes that hydrolyze the head group of phospholipids to produce phosphatidic acid); Helianthus annuus [Moreno-Perez 2010]
- physiological function (OsPLDalpha is involved in salt tolerance in rice through the mediation of H+-ATPase activity and transcription); Oryza sativa [Shen 2011]
- physiological function (PLD acting upstream of the MAP kinases ERK1/2 may play a key role in the regulation of IL-2 production by stimulated Jurkat cells. PLD2 promotes an early and sustained increase in ERK1/2 phosphorylation in recombinant T-cell lines, which is inhibited by 1-butanol); Homo sapiens [Hamdi 2008]
- physiological function (PLD activity controls the structure of the actin cytoskeleton in tobacco pollen tubes, actin forms affect differently the activity of distinct tobacco C2 PLDs, overview); Nicotiana tabacum [Pleskot 2010]
- physiological function (PLD activity is a key enzyme involved in CpG oligodeoxynucleotides-induced intracellular mycobacterial killing in human monocytes/macrophages. Phagolysosome biogenesis from endosomes appears to be mediated by PLD activation, which is inhibited by ethanol in vivo in A-549 cells, overview); Homo sapiens [Greco 2009]
- physiological function (PLD generates bioactive lipid second messengers in vascular endothelial cells); Bos taurus [Peltz 2009]
- physiological function (PLD is a key enzyme involved in secretion, endocytosis and receptor signalling with importance of PLD1 in formyl peptide receptor, FPRL1 and FPRL2, function. Function in endocytosis, receptor recycling, and reactivation for receptor activity, overview); Homo sapiens [Brandenburg 2009]
- physiological function (PLD is a key enzyme involved in secretion, endocytosis and receptor signalling with importance of PLD2 in formyl peptide receptor, FPRL1 and FPRL2, function. Function in endocytosis, receptor recycling, and reactivation for receptor activity, overview); Homo sapiens [Brandenburg 2009]
- physiological function (PLD is activated by Rho family G-protein RhoB or C, which facilitates dopamine-induced Na+ current response in neurons, overview); Aplysia kurodai [Kawasaki 2008]
- physiological function (PLD is especially involved in regulating biosynthesis and metabolism of phospholipids. Role of phospholipase D in amyloid-beta protein precursor, APP, trafficking, amyloid-beta protein generation, and in signaling mechanisms downstream of beta-amyloid as well as in the trafficking and processing of amyloid precursor protein. PLD1 positively regulates the delivery of PS1 to the cell surface in an APP-independent fashion. Role of the PLD pathway in brain regulation, PLD function, overview); Homo sapiens [Oliveira 2010]
- physiological function (PLD is involved in stress fiber formation); Streptomyces chromofuscus [Rudge 2009]
- physiological function (PLD may play a role in mitosis through the production of diacylglycerol, phosphatidic acid, and lysophosphatidic acid); Homo sapiens [Webb 2010]
- physiological function (PLD mediates amyloid beta peptides endocytosis into glial cells, and ERK1/2 phosphorylation by a formyl-peptid-receptor-like 1, FPRL1, agonists in glial cells); Rattus norvegicus [Brandenburg 2008]
- physiological function (PLD serves as a sigalling intermediate for activation of matrix metalloproteinase 9, MMP-9, that is critical in digesting the extracellular matrix and has a vital function in tumor metastasis and invasion, overview. PKC-dependent activation of MMP-9 in fibrosarcoma cells requires PLD activity); Cricetulus griseus [Taves 2008]
- physiological function (PLD1 controls Rap1 trafficking and regulates Rap1 activity, a small GTPase that modulates adhesion of T cells by regulating inside-out signaling through LFA-1, by controlling exocytosis of a stored, vesicular pool of Rap1 that can be activated by C3G upon delivery to the plasma membrane, overview. Inside-out signaling through Rap1 requires PLD1. PLD1 resides on the same vesicles as Rap1, is delivered along with Rap1 to the plasma membranes of stimulated T cells, and is required for Rap1 activation and T-cell adhesion); Homo sapiens [Mor 2009]
- physiological function (PLD2 is involved in activation of phosphorylation of focal adhesion kinase, and it plays a role in spreading and elongation of cells. Active PLD2 enhances FAK phosphorylation, Akt activation, and cell invasion in EL4 lymphoma cells, overview); Homo sapiens [Knoepp 2008]
- physiological function (PLD2 plays the role of master regulator and in an ill-defined manner regulates Rho function, PLD1 activity is downstream of this activation, however the generated phosphatidic acid controls changes in cytoskeletal organisation through its regulation of phosphatidylinositol-4-phosphate-5-kinase activity, PLD2 master regulator model, overview. Relation between PLD activation and cytoskeletal remodelling, PLD signalling during cell adhesion, PLD regulation of integrin adhesiveness, cell spreading, and of actin polymerisation during cell spreading, regulation of of stress fibre formation, regulatory mechanisms of PLD1 and PLD2 cellular activities, overview. PLD signalling regulates actin-myosin contractility necessary for cell spreading); Homo sapiens [Rudge 2009]
- physiological function (PLD2 plays the role of master regulator and in an ill-defined manner regulates Rho function, PLD1 activity is downstream of this activation, however the generated phosphatidic acid controls changes in cytoskeletal organisation through its regulation of phosphatidylinositol-4-phosphate-5-kinase activity, overview. Regulatory mechanisms of PLD1 and PLD2 cellular activities, overview); Mus musculus, Rattus norvegicus [Rudge 2009]
- physiological function (PLD2 promotes an early and sustained increase in ERK1/2 phosphorylation in recombinant T-cell lines, which is inhibited by 1-butanol.); Mus musculus [Hamdi 2008]
- physiological function (PLDalpha1 promotes stomatal closure and reduces water loss. PLDalpha1 and PLDdelta are involved in seedling tolerance to salt stress. PLDalpha3 and PLDepsilon enhance plant growth and hyperosmotic tolerance. The different PLDs regulate the production of phosphatidic acid that is a key class of lipid mediators in plant response to environmental stresses. PLD-produced phosphatidic acids and its molecular targets in hyperosmotic stress responses, overview. PLDdelta plays a role in plant response to reactive oxygen species, dehydration, and salt stresses, while PLDepsilon plays a role in N signalling and plant growth under salt stress and water deficiency, and PLDalpha3 in salt and mild drought responses); Arabidopsis thaliana [Hong 2009a]
- physiological function (PLDepsilon and phosphatidic acid promote organism growth and play a role in nitrogen signaling. The lipid-signaling process may play a role in connecting membrane sensing of nutrient status to increased plant growth and biomass production); Arabidopsis thaliana [Hong 2009b]
- physiological function (PldB regulates cAMP chemotaxis, overview. Phospholipase D controls Dictyostelium development by regulating G protein signaling, its activity is required for CMF to alter the kinetics of cAMP-induced G protein signaling, overview); Dictyostelium discoideum [Ray 2011]
- physiological function (Role of PLD in the production of diacylglycerol, overview. Possible role for PLD in facilitating the fission of vesicles from the trans-Golgi network which are targeted to the embryonic cortex, and it is required for fusion of vesicles into the plasma membrane, overview); Drosophila melanogaster [Riebeling 2008]
- physiological function (activity of Pld1 in the developing notochord is essential for vascular development in vertebrates. Pld1 may regulate the ISV development through a parallel pathway controlling angiogenesis or play a role downstream of these angiogenic pathways, overview); Danio rerio [Zeng 2009]
- physiological function (different PLD isozymes are likely to serve diverse functions in membrane trafficking, endocytosis, exocytosis, cell growth, differentiation and actin cytoskeletal organization. Regulatory function of PLD, detailed overview. Phospholipase D signalling is involved in neurite outgrowth); Mus musculus, Homo sapiens, Rattus norvegicus [Kanaho 2009]
- physiological function (essential role of PLD2 activity in the opioid-mediated induction of reactive oxygen species synthesis); Homo sapiens [Koch 2009]
- physiological function (importance and activating role of PLD2 for LPS-induced NO synthesis in Raw 264.7 cells with involvement of the S6K1-p42/44 MAPK-STAT3 pathway. Binding of transcription factor STAT3 to the iNOS promoter is mediated by PLD2); Mus musculus [Park 2010]
- physiological function (involvement of PLD in response to water deficits and salinity. Isozyme PLDdelta plays an important role in protecting cells from damage by reactive oxygen species. Isozyme PLDalpha1 promotes stomatal closure and reduces water loss. PLDalpha1 and PLDdelta are involved in seedling tolerance to salt stress. PLDalpha3 and PLDepsilon enhance plant growth and hyperosmotic tolerance. The different PLDs regulate the production of phosphatidic acid, a key class of lipid mediators in plant response to environmental stresses. Signalling and regulatory functions of PLD isozymes and phosphatidic acid in Arabidopsis thaliana response to drought and salinity, overview. PLDalpha1 and phosphatidic acid play a positive role in abscisic acid effects on preventing water loss. Involvement of PLDalpha3 in salt stress response, and of isozyme PLDepsilon in N signalling and plant growth under salt stress and water deficiency with genetic alterations of PLDepsilon affecting plant root architecture and biomass production, overview); Arabidopsis thaliana [Hong 2009a]
- physiological function (involvement of isozyme phospholipase Dzeta2 in root hydrotropism through the suppression of root gravitropism by abscisic acid, overview); Arabidopsis thaliana [Taniguchi 2010]
- physiological function (involvement of the enzyme in the receptor endocytosis and recycling of many G-protein coupled receptors e.g., opioid, formyl or dopamine receptors. The enzyme plays an important function in cell regulation and receptor trafficking. Protein kinases and GTP binding proteins of the ADP-ribosylation and Rho families regulate the two mammalian PLD isoforms 1 and 2. The enzyme and its product phosphatidic acid are implicated in a wide range of physiological processes and diseases including inflammation, diabetes, oncogenesis or neurodegeneration. Analysis of mechanism and regulation of the enzyme in the context of membrane located G-protein coupled receptor function, overview); Homo sapiens [Brandenburg 2014]
- physiological function (isoform PLD2 downregulation decreases the transcription of FoxO3a target genes Cu/Zn superoxide dismutase, Mn superoxide dismutase, catalase, thioredoxin-2, and peroxiredoxin-5, whereas ectopic PLD2 expression elevates the mRNA levels of these antioxidant genes); Homo sapiens [Park 2018]
- physiological function (isoforms PLD1 and PLD2 regulate different steps in mast cell degranulation. PLD1 deficiency impairs FcepsilonRI-mediated mast cell degranulation while PLD2 deficiency enhances it. PLD deficiency affects activation of the phosphoinositide 3-kinase pathway and RhoA. Although PLD1 deficiency impairs F-actin disassembly, PLD2 deficiency enhances microtubule formation); Mus musculus [Zhu 2015]
- physiological function (isozyme PLDalpha3 plays a positive role in hyperosmotic stress through a mechanism different from that for PLDalpha1, which mediates the effect of abscisic acid on stomatal movements. PLDalpha3 enhances root growth and accelerates flowering time under hyperosmotic stress. Alterations of PLDalpha3 activity affect the level of phosphatidic acid, and of transcripts of TOR and AGC2.1, of ABA-responsive genes, and of phosphorylated S6K protein under hyperosmotic stress, overview. PLDalpha3 may be involved in the crosstalk among glucose sensing, abscisic acid response, and S6K activation to regulate growth and development); Arabidopsis thaliana [Hong 2008c]
- physiological function (key role for phospholipase D in the generation of the slow excitatory postsynaptic current in cerebellar Purkinje cells); Rattus norvegicus [Glitsch 2010]
- physiological function (main function of PLD is to hydrolyze membrane phosphatidylcholine to generate the precursor signaling molecule phosphatidic acid and choline. PLD activity is required for osteoblast differentiation, and isozyme PLD2 is the main isoform involved in this pathway); Homo sapiens [Fang 2010]
- physiological function (participation of PLD/phosphatidic acid in the light-mediated transduction signalling cascade of phosphoenolpyruvate carboxylase, C4-PEPC, phosphorylation through a phosphoenolpyruvate carboxylase kinase, PEPC-k, overview); Sorghum bicolor [Monreal 2010]
- physiological function (phosphatidic acid plays a regulatory role in important cellular processes such as secretion, cellular shape change, and movement. PLD-based signaling also plays a pro-mitogenic and pro-survival role in cells and therefore anti-apoptotic); Homo sapiens [Wright 2008]
- physiological function (phosphatidic acid, a lipid generated by PLD, favors membranes with negative curvature and thus can facilitate both membrane fission and fusion. Role for PLD in endocytosis and membrane recycling from endocytic pathways, overview. PLD is involved n internalization of signaling receptors in endocytosis); Homo sapiens [Donaldson 2009]
- physiological function (phospholipase D and its product phosphatidic acid are upstream regulators of the mitogenic mTOR signaling in both mitogenesis and the mechanical stimulation of skeletal muscle growth. Isozyme PLD1, but not PLD2, is required for Rheb activation of the mTOR pathway and for Rheb activation of S6K1, PLD1 is a bona fide effector for Rheb); Homo sapiens [Sun 2008]
- physiological function (phospholipase D cleaves phospholipids into phosphatidic acid and free-head groups such as choline); Silybum marianum [Madrid 2010]
- physiological function (phospholipase D is a key enzyme involved in phospholipid catabolism, initiating a lipolytic cascade in membrane deterioration during senescence and stress); Jatropha curcas [Liu 2010]
- physiological function (phospholipase D is involved in myogenesis, process modelling with PLD requirement for cell differentiation. PLD is required for S6K1 phosphorylation both the long (p85) and short (p70) S6K1 isoforms are phosphorylated in a PLD1-dependent way, vasopressin stimulation also induces phosphorylation of Akt on Ser-473 through PLD1-dependent activation of mTORC2 complex. Under differentiating conditions, mTORC2 and Akt are activated in a PLD-dependent way. Regulation of mTOR by PLD and myogenic differentiation, overview); Rattus norvegicus [Jaafar 2011]
- physiological function (phospholipase D signaling is involved in serotonin-induced mitogenesis of pulmonary artery smooth muscle cells. PLD activation participates in the cellular proliferation response to serotonin); Mus musculus, Homo sapiens [Liu 2008]
- physiological function (phospholipase Dalpha is involved in fruit development); Solanum lycopersicum [Tiwari 2011]
- physiological function (photoreceptors contain a light-dependent phospholipase D activity. During illumination, loss of PLD results in an enhanced reduction in rhabdomere size, accumulation of Rab7 positive, rhodopsin1-containing vesicles in the cell body and reduced rhodopsin protein, associated with reduced levels of phosphatidic acid. In wild-type photoreceptors, during illumination, enhanced PLD activity is sufficient to clear rhodopsin1-containing vesicles from the cell body by a process dependent on Arf1-GTP levels and retromer complex function); Drosophila melanogaster [Thakur 2016]
- physiological function (polymorphonuclear neutrophil stimulation with fMLP stimulates small G proteins such as ADP-ribosylation factors Arf1 and Arf6, leading to phospholipase D activation and functions such as degranulation and the oxidative burst, regulation, overview); Homo sapiens [El Azreq 2010]
- physiological function (reconstitution of human PLD1 is able to completely rescue retinal degeneration in a loss of function Drosophila PLD mutant. PLD1 is unable to restore the levels of a subset of unique species of phosphatidic acid in Drosophila. Both Drosophila PLD and human PLD1 are uniquely distributed to the subplasma membrane region in photoreceptors); Homo sapiens [Panda 2018]
- physiological function (reconstitution of human PLD2 is only partly able to rescue retinal degeneration in a loss of function Drosophila PLD mutant. PLD2 is unable to restore the levels of a subset of unique species of phosphatidic acid in Drosophila. Contrary to the Drosophila enzyme, isoform PLD2 does not localize with subplasma membrane actin); Homo sapiens [Panda 2018]
- physiological function (role for PLD1-induced diacylglycerol as a competent second messenger at the mitochondria that relays ROS to PKD1-mediated mitochondria-to-nucleus signaling, overview); Homo sapiens [Cowell 2009]
- physiological function (role of PLD in the production of diacylglycerol, overview. Role of phospholipase D at the Golgi apparatus, overview); Mammalia [Riebeling 2008]
- physiological function (role of PLDalpha1 in promoting abscisic acid sensitivity and stomatal closure. PLDalpha1 and phosphatidic acid regulate stomatal closure via a bifurcating pathway and interacts with the Galpha1 subunit of the heterotrimeric G protein to inhibit stomatal opening. PLDalpha1-derived phosphatidic acid binds to ABI1, a protein phosphatase 2C, that functions as a negative regulator in the abscisic acid signaling pathway, overview); Arabidopsis thaliana [Hong 2008b]
- physiological function (role of a phospholipase D-related signaling pathway in insulin secretion caused by high glucose in the pancreatic beta-cell line MIN6N8); Homo sapiens [Ma 2010]

References:
[Monreal 2010] Monreal, J.A.; Lopez-Baena, F.J.; Vidal, J.; Echevarria, C.; Garcia-Maurino, S. Involvement of phospholipase D and phosphatidic acid in the light-dependent up-regulation of sorghum leaf phosphoenolpyruvate carboxylase-kinase (2010), J. Exp. Bot., 61, 2819-2827.
[Liu 2008] Liu, Y.; Fanburg, B.L. Phospholipase D signaling in serotonin-induced mitogenesis of pulmonary artery smooth muscle cells (2008), Am. J. Physiol. Lung Cell Mol. Physiol., 295, L471-L478.
[Taves 2008] Taves, J.; Rastedt, D.; Canine, J.; Mork, D.; Wallert, M.A.; Provost, J.J. Sodium hydrogen exchanger and phospholipase D are required for alpha1-adrenergic receptor stimulation of metalloproteinase-9 and cellular invasion in CCL39 fibroblasts (2008), Arch. Biochem. Biophys., 477, 60-66.
[Wright 2008] Wright, M.H.; Farquhar, M.J.; Aletrari, M.O.; Ladds, G.; Hodgkin, M.N. Identification of caspase 3 motifs and critical aspartate residues in human phospholipase D1beta and phospholipase D2alpha (2008), Biochem. Biophys. Res. Commun., 369, 478-484.
[Hamdi 2008] Hamdi, S.M.; Cariven, C.; Coronas, S.; Malet, N.; Chap, H.; Perret, B.; Salles, J.P.; Record, M. Potential role of phospholipase D2 in increasing interleukin-2 production by T-lymphocytes through activation of mitogen-activated protein kinases ERK1/ERK2 (2008), Biochim. Biophys. Acta, 1781, 263-269.
[Riebeling 2008] Riebeling, C.; Bourgoin, S.; Shields, D. Caspase cleavage of phospholipase D1 in vitro alters its regulation and reveals a novel property of the loop region (2008), Biochim. Biophys. Acta, 1781, 376-382.
[Donaldson 2009] Donaldson, J.G. Phospholipase D in endocytosis and endosomal recycling pathways (2009), Biochim. Biophys. Acta, 1791, 845-849.
[Rudge 2009] Rudge, S.A.; Wakelam, M.J. Inter-regulatory dynamics of phospholipase D and the actin cytoskeleton (2009), Biochim. Biophys. Acta, 1791, 856-861.
[Kanaho 2009] Kanaho, Y.; Funakoshi, Y.; Hasegawa, H. Phospholipase D signalling and its involvement in neurite outgrowth (2009), Biochim. Biophys. Acta, 1791, 898-904.
[Oliveira 2010] Oliveira, T.G.; Di Paolo, G. Phospholipase D in brain function and Alzheimer's disease (2010), Biochim. Biophys. Acta, 1801, 799-805.
[Park 2009] Park, M.H.; Ahn, B.H.; Hong, Y.K.; Min, D.S. Overexpression of phospholipase D enhances matrix metalloproteinase-2 expression and glioma cell invasion via protein kinase C and protein kinase A/NF-kappaB/Sp1-mediated signaling pathways (2009), Carcinogenesis, 30, 356-365.
[Greco 2009] Greco, E.; Santucci, M.B.; Quintiliani, G.; Papi, M.; De Spirito, M.; Fraziano, M. CpG oligodeoxynucleotides promote phospholipase D dependent phagolysosome maturation and intracellular mycobacterial killing in M. tuberculosis infected type II alveolar epithelial cells (2009), Cell. Immunol., 259, 1-4.
[Park 2010] Park, S.Y.; Cho, J.H.; Ma, W.; Choi, H.J.; Han, J.S. Phospholipase D2 acts as an important regulator in LPS-induced nitric oxide synthesis in Raw 264.7 cells (2010), Cell. Signal., 22, 619-628.
[Zeng 2009] Zeng, X.X.; Zheng, X.; Xiang, Y.; Cho, H.P.; Jessen, J.R.; Zhong, T.P.; Solnica-Krezel, L.; Brown, H.A. Phospholipase D1 is required for angiogenesis of intersegmental blood vessels in zebrafish (2009), Dev. Biol., 328, 363-376.
[Issuree 2009] Issuree, P.D.; Pushparaj, P.N.; Pervaiz, S.; Melendez, A.J. Resveratrol attenuates C5a-induced inflammatory responses in vitro and in vivo by inhibiting phospholipase D and sphingosine kinase activities (2009), FASEB J., 23, 2412-2424.
[Glitsch 2010] Glitsch, M.D. Activation of native TRPC3 cation channels by phospholipase D (2010), FASEB J., 24, 318-325.
[Jacobs 2010] Jacobs, A.C.; Hood, I.; Boyd, K.L.; Olson, P.D.; Morrison, J.M.; Carson, S.; Sayood, K.; Iwen, P.C.; Skaar, E.P.; Dunman, P.M. Inactivation of phospholipase D diminishes Acinetobacter baumannii pathogenesis (2010), Infect. Immun., 78, 1952-1962.
[Peltz 2009] Peltz, A.; Sherwani, S.I.; Kotha, S.R.; Mazerik, J.N.; O'Connor Butler, E.S.; Kuppusamy, M.L.; Hagele, T.; Magalang, U.J.; Kuppusamy, P.; Marsh, C.B.; Parinandi, N.L. Calcium and calmodulin regulate mercury-induced phospholipase D activation in vascular endothelial cells (2009), Int. J. Toxicol., 28, 190-206.
[Idkowiak-Baldys 2009] Idkowiak-Baldys, J.; Baldys, A.; Raymond, J.R.; Hannun, Y.A. Sustained receptor stimulation leads to sequestration of recycling endosomes in a classical protein kinase C- and phospholipase D-dependent manner (2009), J. Biol. Chem., 284, 22322-22331.
[Fang 2010] Fang, M.; Olivares-Navarrete, R.; Wieland, M.; Cochran, D.L.; Boyan, B.D.; Schwartz, Z. The role of phospholipase D in osteoblast response to titanium surface microstructure (2010), J. Biomed. Mater. Res. A, 93, 897-909.
[Cowell 2009] Cowell, C.F.; Doeppler, H.; Yan, I.K.; Hausser, A.; Umezawa, Y.; Storz, P. Mitochondrial diacylglycerol initiates protein-kinase D1-mediated ROS signaling (2009), J. Cell Sci., 122, 919-928.
[Madrid 2010] Madrid, E.; Corchete, P. Silymarin secretion and its elicitation by methyl jasmonate in cell cultures of Silybum marianum is mediated by phospholipase D-phosphatidic acid (2010), J. Exp. Bot., 61, 747-754.
[El Azreq 2010] El Azreq, M.A.; Garceau, V.; Harbour, D.; Pivot-Pajot, C.; Bourgoin, S.G. Cytohesin-1 regulates the Arf6-phospholipase D signaling axis in human neutrophils: impact on superoxide anion production and secretion (2010), J. Immunol., 184, 637-649.
[Koch 2009] Koch, T.; Seifert, A.; Wu, D.F.; Rankovic, M.; Kraus, J.; Boerner, C.; Brandenburg, L.O.; Schroeder, H.; Hoellt, V. mu-opioid receptor-stimulated synthesis of reactive oxygen species is mediated via phospholipase D2 (2009), J. Neurochem., 110, 1288-1296.
[Liu 2010] Liu, B.; Yao, L.; Wang, W.; Gao, J.; Chen, F.; Wang, S.; Xu, Y.; Tang, L.; Jia, Y. Molecular cloning and characterization of phospholipase D from Jatropha curcas (2010), Mol. Biol. Rep., 37, 939-946.
[Webb 2010] Webb, L.M.; Arnholt, A.T.; Venable, M.E. Phospholipase D modulation by ceramide in senescence (2010), Mol. Cell. Biochem., 337, 153-158.
[Mor 2009] Mor, A.; Wynne, J.P.; Ahearn, I.M.; Dustin, M.L.; Du, G.; Philips, M.R. Phospholipase D1 regulates lymphocyte adhesion via upregulation of Rap1 at the plasma membrane (2009), Mol. Cell. Biol., 29, 3297-3306.
[Brandenburg 2009] Brandenburg, L.O.; Seyferth, S.; Wruck, C.J.; Koch, T.; Rosenstiel, P.; Lucius, R.; Pufe, T. Involvement of phospholipase D 1 and 2 in the subcellular localization and activity of formyl-peptide-receptors in the human colonic cell line HT29 (2009), Mol. Membr. Biol., 26, 371-383.
[Knoepp 2008] Knoepp, S.M.; Chahal, M.S.; Xie, Y.; Zhang, Z.; Brauner, D.J.; Hallman, M.A.; Robinson, S.A.; Han, S.; Imai, M.; Tomlinson, S.; Meier, K.E. Effects of active and inactive phospholipase D2 on signal transduction, adhesion, migration, invasion, and metastasis in EL4 lymphoma cells (2008), Mol. Pharmacol., 74, 574-584.
[Hong 2008b] Hong, Y.; Zheng, S.; Wang, X. Dual functions of phospholipase Dalpha1 in plant response to drought (2008), Mol. Plant, 1, 262-269.
[Kawasaki 2008] Kawasaki, S.; Watanabe, S.; Kimura, S.; Fujita, R.; Ochiai, J.; Sasaki, K. Regulation of dopamine-induced Na+ current response by small G-protein RhoB or C and phospholipase D in Aplysia neurons (2008), Neurosci. Res., 60, 147-155.
[Brandenburg 2008] Brandenburg, L.O.; Konrad, M.; Wruck, C.; Koch, T.; Pufe, T.; Lucius, R. Involvement of formyl-peptide-receptor-like-1 and phospholipase D in the internalization and signal transduction of amyloid beta 1-42 in glial cells (2008), Neuroscience, 156, 266-276.
[Hong 2009a] Hong, Y.; Zhang, W.; Wang, X. Phospholipase D and phosphatidic acid signalling in plant response to drought and salinity (2009), Plant Cell Environ., 33, 627-635.
[Hong 2009b] Hong, Y.; Devaiah, S.P.; Bahn, S.C.; Thamasandra, B.N.; Li, M.; Welti, R.; Wang, X. Phospholipase D epsilon and phosphatidic acid enhance Arabidopsis nitrogen signaling and growth (2009), Plant J., 58, 376-387.
[Pleskot 2010] Pleskot, R.; Potocky, M.; Pejchar, P.; Linek, J.; Bezvoda, R.; Martinec, J.; Valentova, O.; Novotna, Z.; Zarsky, V. Mutual regulation of plant phospholipase D and the actin cytoskeleton (2010), Plant J., 62, 494-507.
[Yamaguchi 2009] Yamaguchi, T.; Kuroda, M.; Yamakawa, H.; Ashizawa, T.; Hirayae, K.; Kurimoto, L.; Shinya, T.; Shibuya, N. Suppression of a phospholipase D gene, OsPLDbeta1, activates defense responses and increases disease resistance in rice (2009), Plant Physiol., 150, 308-319.
[Hong 2008c] Hong, Y.; Pan, X.; Welti, R.; Wang, X. The effect of phospholipase Dalpha3 on Arabidopsis response to hyperosmotic stress and glucose (2008), Plant Signal. Behav., 3, 1099-1100.
[Taniguchi 2010] Taniguchi, Y.Y.; Taniguchi, M.; Tsuge, T.; Oka, A.; Aoyama, T. Involvement of Arabidopsis thaliana phospholipase Dzeta2 in root hydrotropism through the suppression of root gravitropism (2010), Planta, 231, 491-497.
[Sun 2008] Sun, Y.; Fang, Y.; Yoon, M.S.; Zhang, C.; Roccio, M.; Zwartkruis, F.J.; Armstrong, M.; Brown, H.A.; Chen, J. Phospholipase D1 is an effector of Rheb in the mTOR pathway (2008), Proc. Natl. Acad. Sci. USA, 105, 8286-8291.
[Ray 2011] Ray, S.; Chen, Y.; Ayoung, J.; Hanna, R.; Brazill, D. Phospholipase D controls Dictyostelium development by regulating G protein signaling (2011), Cell. Signal., 23, 335-343.
[Ma 2010] Ma, W.N.; Park, S.Y.; Han, J.S. Role of phospholipase D1 in glucose-induced insulin secretion in pancreatic beta cells (2010), Exp. Mol. Med., 42, 456-464.
[Hodges 2011] Hodges, R.R.; Guilbert, E.; Shatos, M.A.; Natarajan, V.; Dartt, D.A. Phospholipase D1, but not D2, regulates protein secretion via Rho/ROCK in a Ras/Raf-independent, MEK-dependent manner in rat lacrimal gland (2011), Invest. Ophthalmol. Vis. Sci., 52, 2199-2210.
[Jaafar 2011] Jaafar, R.; Zeiller, C.; Pirola, L.; Di Grazia, A.; Naro, F.; Vidal, H.; Lefai, E.; Nemoz, G. Phospholipase D regulates myogenic differentiation through the activation of both mTORC1 and mTORC2 complexes (2011), J. Biol. Chem., 286, 22609-22621.
[Shen 2011] Shen, P.; Wang, R.; Jing, W.; Zhang, W. Rice phospholipase Dalpha is involved in salt tolerance by the mediation of H+-ATPase activity and transcription (2011), J. Integr. Plant Biol., 53, 289-299.
[Moreno-Perez 2010] Moreno-Perez, A.J.; Martinez-Force, E.; Garces, R.; Salas, J.J. Phospholipase Dalpha from sunflower (Helianthus annuus): cloning and functional characterization (2010), J. Plant Physiol., 167, 503-511.
[Tiwari 2011] Tiwari, K.; Paliyath, G. Cloning, expression and functional characterization of the C2 domain from tomato phospholipase Dalpha (2011), Plant Physiol. Biochem., 49, 18-32.
[Damnjanovic 2013] Damnjanovic, J.; Iwasaki, Y. Phospholipase D as a catalyst: application in phospholipid synthesis, molecular structure and protein engineering (2013), J. Biosci. Bioeng., 116, 271-280.
[Brandenburg 2014] Brandenburg, L.O.; Pufe, T.; Koch, T. Role of phospholipase d in G-protein coupled receptor function (2014), Membranes, 4, 302-318.
[Panda 2018] Panda, A.; Thakur, R.; Krishnan, H.; Naik, A.; Shinde, D.; Raghu, P. Functional analysis of mammalian phospholipase D enzymes (2018), Biosci. Rep., 38, BSR20181690 .
[Thakur 2016] Thakur, R.; Panda, A.; Coessens, E.; Raj, N.; Yadav, S.; Balakrishnan, S.; Zhang, Q.; Georgiev, P.; Basak, B.; Pasricha, R.; Wakelam, M.; Ktistakis, N.; Raghu, P. Phospholipase D activity couples plasma membrane endocytosis with retromer dependent recycling (2016), eLife, 5, e18515 .
[Park 2018] Park, J.; Park, J.; Lee, J.; Kim, D.; Hahm, J.; Bae, Y. Role of phospholipase D in the lifespan of Caenorhabditis elegans (2018), Exp. Mol. Med., 50, 008 .
[Zhu 2015] Zhu, M.; Zou, J.; Li, T.; OBrien, S.A.; Zhang, Y.; Ogden, S.; Zhang, W. Differential roles of phospholipase D proteins in FcepsilonRI-mediated signaling and mast cell function (2015), J. Immunol., 195, 4492-4502 .